Pathway: 1,6-anhydro-N-acetylmuramate degradation
Organism: Ruegeria pomeroyi (strain ATCC 700808 / DSM 15171 / DSS-3) (Silicibacter pomeroyi)

Class: Amino-sugar metabolism

Member: Anhydro-N-acetylmuramic acid kinase, gene anmK (SPO2483), UniProt Q5LQK6, EC 2.7.1.170
  1,6-anhydro-N-acetyl-beta-muramate + ATP + H2O = N-acetyl-D-muramate 6-phosphate + ADP + H(+) [RHEA:24952]
  Function: Catalyzes the specific phosphorylation of 1,6-anhydro-N-acetylmuramic acid (anhMurNAc) with the simultaneous cleavage of the 1,6-anhydro ring, generating MurNAc-6-P. Is required for the utilization of anhMurNAc either imported from the medium or derived from its own cell wall murein, and thus plays a role in cell wall recycling.
  Evidence for the pathway: by sequence model
